Curated chemical-gene interactions, Comparative Toxicogenomics Database (part 6 of 7)
Organism: Mus musculus

- [the compound co-treated with 2,2-bis(4-hydroxyphenyl)-1,1,1-trichloroethane] results in decreased expression of PGR mRNA (PMID 11509743)
- [the compound co-treated with 2,2-bis(4-hydroxyphenyl)-1,1,1-trichloroethane] results in increased expression of PGR mRNA (PMID 11509743)
- [the compound co-treated with Methoxychlor metabolite] results in decreased expression of PGR mRNA (PMID 11509743)
- [the compound co-treated with Methoxychlor metabolite] results in increased expression of PGR mRNA (PMID 11509743)
- [the compound co-treated with Progesterone] affects the expression of PGR protein (PMID 25210133)
- [the compound co-treated with Raloxifene Hydrochloride] results in increased expression of PGR mRNA (PMID 26879975)
- the compound promotes the reaction [Fulvestrant results in decreased expression of PGR mRNA] (PMID 30061528)
- Fulvestrant inhibits the reaction [the compound results in increased expression of PGR mRNA] (PMID 37657410)
- Fulvestrant promotes the reaction [the compound results in decreased expression of PGR mRNA] (PMID 30061528)
- Raloxifene Hydrochloride inhibits the reaction [the compound results in increased expression of PGR mRNA] (PMID 26879975)
- [the compound co-treated with Progesterone] results in increased expression of PHLDA1 mRNA (PMID 18556351)
- PIM1 results in increased susceptibility to [Testosterone co-treated with the compound] (PMID 23565217)
- [the compound co-treated with Progesterone] results in increased expression of PKD1 mRNA (PMID 19693291)
- [Polyphenols co-treated with the compound] results in increased expression of PLA2G2E mRNA (PMID 30077407)
- [the compound co-treated with Progesterone] results in decreased expression of PLD1 mRNA (PMID 19693291)
- [Progesterone co-treated with the compound] inhibits the reaction [Cuprizone results in decreased expression of PLP1 mRNA] (PMID 19031445)
- [Polyphenols co-treated with the compound] results in increased expression of PMEPA1 mRNA (PMID 30077407)
- [the compound co-treated with Progesterone] results in increased expression of PNLIPRP1 mRNA (PMID 19693291)
- bisphenol A promotes the reaction [the compound results in increased expression of PNPLA2 mRNA] (PMID 28476547)
- [Polyphenols co-treated with the compound] results in decreased expression of POGLUT1 mRNA (PMID 30077407)
- [Polyphenols co-treated with the compound] results in increased expression of POLR2I mRNA (PMID 30077407)
- [Polyphenols co-treated with the compound] results in decreased expression of PPP5C mRNA (PMID 30077407)
- [Polyphenols co-treated with the compound] results in decreased expression of PRG2 mRNA (PMID 30077407)
- the compound inhibits the reaction [Dihydrotestosterone results in decreased phosphorylation of PRKAA1 protein] (PMID 16990341)
- the compound inhibits the reaction [Dihydrotestosterone results in decreased phosphorylation of PRKAA2 protein] (PMID 16990341)
- 4-ethylphenol inhibits the reaction [the compound results in increased secretion of PRL protein] (PMID 20950447)
- 4-nonylphenol inhibits the reaction [the compound results in increased secretion of PRL protein] (PMID 20950447)
- 4-octylphenol inhibits the reaction [the compound results in increased secretion of PRL protein] (PMID 20950447)
- 4-propylphenol inhibits the reaction [the compound results in increased secretion of PRL protein] (PMID 20950447)
- bisphenol A inhibits the reaction [the compound results in increased secretion of PRL protein] (PMID 20950447)
- [Polyphenols co-treated with the compound] results in increased expression of PRXL2A mRNA (PMID 30077407)
- [Polyphenols co-treated with the compound] results in decreased expression of PSCA mRNA (PMID 30077407)
- [the compound co-treated with Progesterone] results in decreased expression of PSMD5 mRNA (PMID 19693291)
- [Polyphenols co-treated with the compound] results in decreased expression of PSME2 mRNA (PMID 30077407)
- [the compound co-treated with Progesterone] results in increased expression of PTCH1 mRNA (PMID 22958837)
- Drugs, Chinese Herbal inhibits the reaction [the compound results in increased expression of PTGS2 mRNA] (PMID 14758024)
- Drugs, Chinese Herbal inhibits the reaction [the compound results in increased expression of PTGS2 protein] (PMID 14758024)
- [the compound co-treated with Progesterone co-treated with Corn Oil] results in increased expression of PTGS2 mRNA (PMID 32186404)
- the compound inhibits the reaction [Lipopolysaccharides results in increased expression of PTGS2 protein] (PMID 15256495)
- Fulvestrant inhibits the reaction [the compound inhibits the reaction [Lipopolysaccharides results in increased expression of PTGS2 protein]] (PMID 15256495)
- [Polyphenols co-treated with the compound] results in increased expression of PTGS2 mRNA (PMID 30077407)
- Tamoxifen inhibits the reaction [the compound inhibits the reaction [Lipopolysaccharides results in increased expression of PTGS2 protein]] (PMID 15256495)
- the compound affects the reaction [PTK2B protein affects the expression of RUNX2 mRNA] (PMID 29428397)
- [Polyphenols co-treated with the compound] results in increased expression of PTTG1 mRNA (PMID 30077407)
- [the compound co-treated with Progesterone] results in increased expression of RAB43 mRNA (PMID 18556351)
- [Polyphenols co-treated with the compound] results in decreased expression of RABAC1 mRNA (PMID 30077407)
- Lithium Chloride inhibits the reaction [Progesterone inhibits the reaction [the compound results in increased phosphorylation of RB1 protein]] (PMID 15845746)
- Progesterone inhibits the reaction [the compound results in increased phosphorylation of RB1 protein] (PMID 15845746)
- [the compound co-treated with Progesterone] results in increased expression of RBP1 mRNA (PMID 18556351)
- the compound inhibits the reaction [[Galactose co-treated with Aluminum Chloride] results in increased expression of RBPJ protein] (PMID 35537655)
- the compound inhibits the reaction [Lipopolysaccharides results in increased expression of RCAN2 mRNA] (PMID 16977382)
- [the compound co-treated with Progesterone] results in decreased expression of RDH16 mRNA (PMID 19693291)
- the compound inhibits the reaction [[Galactose co-treated with Aluminum Chloride] results in increased expression of and results in increased phosphorylation of RELA protein] (PMID 35537655)
- [Polyphenols co-treated with the compound] results in decreased expression of RETN mRNA (PMID 30077407)
- bisphenol A inhibits the reaction [the compound results in increased expression of RGS16 mRNA] (PMID 28476547)
- [Polyphenols co-treated with the compound] results in decreased expression of RNF10 mRNA (PMID 30077407)
- [Polyphenols co-treated with the compound] results in increased expression of RPL22 mRNA (PMID 30077407)
- [Polyphenols co-treated with the compound] results in decreased expression of RPS2-PS10 mRNA (PMID 30077407)
- [Polyphenols co-treated with the compound] results in decreased expression of RRP9 mRNA (PMID 30077407)
- [Polyphenols co-treated with the compound] results in increased expression of RSRC2 mRNA (PMID 30077407)
- [Polyphenols co-treated with the compound] results in decreased expression of RUBCN mRNA (PMID 30077407)
- [Polyphenols co-treated with the compound] results in increased expression of S100A16 mRNA (PMID 30077407)
- afimoxifene inhibits the reaction [the compound results in increased expression of S100A6 protein] (PMID 26879975)
- desmethylarzoxifene inhibits the reaction [the compound results in increased expression of S100A6 protein] (PMID 26879975)
- Raloxifene Hydrochloride inhibits the reaction [the compound results in increased expression of S100A6 protein] (PMID 26879975)
- [bisphenol A results in increased susceptibility to the compound] which results in increased expression of S100A8 mRNA (PMID 27312807)
- bisphenol A inhibits the reaction [the compound results in decreased expression of S100A9 mRNA] (PMID 27312807)
- Mifepristone inhibits the reaction [the compound results in increased expression of S100G mRNA] (PMID 15509668)
- the compound inhibits the reaction [Lipopolysaccharides results in increased expression of SAA3 mRNA] (PMID 16977382)
- 1,4-bis(2-(3,5-dichloropyridyloxy))benzene inhibits the reaction [[Progesterone co-treated with the compound] results in increased expression of SCD1 mRNA] (PMID 21768169)
- bisphenol A promotes the reaction [the compound results in increased expression of SCD1 mRNA] (PMID 28476547)
- [Progesterone co-treated with the compound] results in increased expression of SCD1 mRNA (PMID 21768169)
- [Polyphenols co-treated with the compound] results in increased expression of SCUBE1 mRNA (PMID 30077407)
- the compound inhibits the reaction [Lipopolysaccharides results in increased expression of SELENOP mRNA] (PMID 16977382)
- [Testosterone co-treated with the compound] results in increased expression of SERPINA1F mRNA (PMID 16707773)
- [Polyphenols co-treated with the compound] results in increased expression of SERPINB6B mRNA (PMID 30077407)
- the compound inhibits the reaction [Lipopolysaccharides results in increased expression of SERPING1 mRNA] (PMID 16977382)
- [the compound co-treated with Progesterone] results in increased expression of SFN mRNA (PMID 18556351)
- [Polyphenols co-treated with the compound] results in increased expression of SH3BGR mRNA (PMID 30077407)
- the compound inhibits the reaction [1-Methyl-4-phenyl-1,2,3,6-tetrahydropyridine results in decreased activity of SLC18A2 protein] (PMID 16011487)
- the compound inhibits the reaction [1-Methyl-4-phenyl-1,2,3,6-tetrahydropyridine results in decreased expression of SLC18A2 protein] (PMID 16011487)
- the compound inhibits the reaction [manganese chloride results in decreased expression of SLC1A2 mRNA] (PMID 29183790)
- the compound inhibits the reaction [manganese chloride results in decreased expression of SLC1A2 protein] (PMID 29183790)
- the compound inhibits the reaction [manganese chloride results in decreased expression of SLC1A3 mRNA] (PMID 29183790)
- the compound inhibits the reaction [manganese chloride results in decreased expression of SLC1A3 protein] (PMID 29183790)
- [Progesterone co-treated with the compound] results in decreased expression of SLC24A3 mRNA (PMID 19464262)
- [Polyphenols co-treated with the compound] results in increased expression of SLC25A13 mRNA (PMID 30077407)
- [Polyphenols co-treated with the compound] results in increased expression of SLC26A4 mRNA (PMID 30077407)
- [the compound co-treated with Progesterone] results in decreased expression of SLC27A2 mRNA (PMID 19693291)
- the compound inhibits the reaction [Progesterone results in increased expression of and results in increased localization of SLC2A1 protein] (PMID 18948400)
- the compound inhibits the reaction [Progesterone results in increased expression of SLC2A1 protein] (PMID 18948400)
- SLC30A3 gene mutant form inhibits the reaction [the compound results in decreased abundance of Zinc] (PMID 14681234)
- [the compound co-treated with Progesterone] results in increased expression of SLC38A2 mRNA (PMID 18556351)
- [Polyphenols co-treated with the compound] results in decreased expression of SLC5A11 mRNA (PMID 30077407)
- the compound inhibits the reaction [1-Methyl-4-phenyl-1,2,3,6-tetrahydropyridine results in decreased activity of SLC6A3 protein] (PMID 16011487)
- the compound inhibits the reaction [Lipopolysaccharides results in increased expression of SMOC1 mRNA] (PMID 16977382)
- [Polyphenols co-treated with the compound] results in decreased expression of SNRPB2 mRNA (PMID 30077407)
- the compound promotes the reaction [sodium arsenite results in increased expression of SOCS3 mRNA] (PMID 26631322)
- the compound promotes the reaction [sodium arsenite results in increased expression of SOCS3 protein] (PMID 26631322)
- the compound inhibits the reaction [triptolide results in decreased expression of SOD1 protein] (PMID 38735593)
- the compound inhibits the reaction [Progesterone results in decreased expression of SOD2 mRNA] (PMID 16195479)
- Fulvestrant inhibits the reaction [the compound results in increased expression of SOD2 protein] (PMID 21215799)
- SOD2 protein affects the susceptibility to the compound (PMID 21484412)
- the compound inhibits the reaction [Progesterone results in decreased expression of SOD3 mRNA] (PMID 16195479)
- bisphenol A inhibits the reaction [the compound results in increased expression of SORT1 mRNA] (PMID 28476547)
- the compound inhibits the reaction [Manganese results in increased expression of SP1 protein] (PMID 38857675)
- the compound results in increased ubiquitination of and results in increased sumoylation of SP1 protein (PMID 38857675)
- [the compound co-treated with Progesterone] results in decreased expression of SPARC mRNA (PMID 19693291)
- [the compound co-treated with Progesterone] results in increased expression of SPATS2L mRNA (PMID 18556351)
- [Progesterone co-treated with the compound] results in increased expression of SPINK1 mRNA (PMID 18367319)
- Fulvestrant inhibits the reaction [the compound results in increased expression of SPRR2A mRNA] (PMID 20438831)
- [Polyphenols co-treated with the compound] results in increased expression of SPRR2A mRNA (PMID 30077407)
- Progesterone inhibits the reaction [the compound results in increased expression of SPRR2A mRNA] (PMID 20438831)
- Tetrachlorodibenzodioxin inhibits the reaction [the compound results in increased expression of SPRR2A1 mRNA] (PMID 24052564)
- Fulvestrant inhibits the reaction [the compound results in increased expression of SPRR2B mRNA] (PMID 20438831)
- [Polyphenols co-treated with the compound] results in increased expression of SPRR2B mRNA (PMID 30077407)
- Progesterone inhibits the reaction [the compound results in increased expression of SPRR2B mRNA] (PMID 20438831)
- Fulvestrant inhibits the reaction [the compound results in increased expression of SPRR2E mRNA] (PMID 20438831)
- Progesterone inhibits the reaction [the compound results in increased expression of SPRR2E mRNA] (PMID 20438831)
- [Polyphenols co-treated with the compound] results in increased expression of SPRR2G mRNA (PMID 30077407)
- 1,4-bis(2-(3,5-dichloropyridyloxy))benzene inhibits the reaction [[Progesterone co-treated with the compound] results in increased expression of SREBF1 mRNA] (PMID 21768169)
- [Progesterone co-treated with the compound] results in increased expression of SREBF1 mRNA (PMID 21768169)
- [bisphenol A results in increased susceptibility to the compound] which results in decreased expression of STAT5A mRNA (PMID 27312807)
- [the compound co-treated with Progesterone] results in increased expression of STAT5A protein (PMID 17884938)
- the compound promotes the reaction [Lipopolysaccharides results in increased expression of STFA3 mRNA] (PMID 16977382)
- [Polyphenols co-treated with the compound] results in decreased expression of STK11 mRNA (PMID 30077407)
- SULT1A1 protein results in increased sulfation of the compound (PMID 11181495)
- [Polyphenols co-treated with the compound] results in increased expression of SWI5 mRNA (PMID 30077407)
- [the compound co-treated with Progesterone] results in increased expression of TAF9 mRNA (PMID 18556351)
- [Polyphenols co-treated with the compound] results in increased expression of TCP1 mRNA (PMID 30077407)
- [Polyphenols co-treated with the compound] results in decreased expression of TDRD7 mRNA (PMID 30077407)
- [the compound co-treated with Progesterone] results in increased expression of TFRC mRNA (PMID 18556351)
- the compound inhibits the reaction [manganese chloride results in decreased expression of TGFA protein] (PMID 29183790)
- [the compound co-treated with Tetrachlorodibenzodioxin] results in increased expression of TGFB1 mRNA (PMID 11861973)
- Fulvestrant inhibits the reaction [the compound results in decreased activity of TGFB1 protein] (PMID 20962747)
- Dronabinol promotes the reaction [the compound results in increased expression of TGFB2 mRNA] (PMID 8390853)
- 4-(5-benzo(1,3)dioxol-5-yl-4-pyridin-2-yl-1H-imidazol-2-yl)benzamide inhibits the reaction [TGFB3 protein results in increased secretion of the compound] (PMID 21586554)
- Dronabinol affects the reaction [the compound results in increased expression of TGFB3 mRNA] (PMID 8390853)
- [the compound co-treated with Tetrachlorodibenzodioxin] results in increased expression of TGFB3 mRNA (PMID 11861973)
- TGFB3 protein results in increased secretion of the compound (PMID 21586554)
- [Polyphenols co-treated with the compound] results in increased expression of TGIF1 mRNA (PMID 30077407)
- the compound inhibits the reaction [manganese chloride results in decreased expression of TH mRNA] (PMID 29183790)
- the compound inhibits the reaction [manganese chloride results in decreased expression of TH protein] (PMID 29183790)
- [Polyphenols co-treated with the compound] results in increased expression of TMED2 mRNA (PMID 30077407)
- [Polyphenols co-treated with the compound] results in decreased expression of TMEM161A mRNA (PMID 30077407)
- [the compound co-treated with Progesterone] results in increased expression of TMEM64 mRNA (PMID 18556351)
- [Polyphenols co-treated with the compound] results in decreased expression of TMPO mRNA (PMID 30077407)
- bu-zhong-yi-qi-tang inhibits the reaction [the compound results in increased expression of TNF mRNA] (PMID 17089059)
- the compound inhibits the reaction [Dimethoate results in increased expression of TNF mRNA] (PMID 23943137)
- the compound inhibits the reaction [[Galactose co-treated with Aluminum Chloride] results in increased expression of TNF protein] (PMID 35537655)
- the compound inhibits the reaction [Halothane results in increased expression of TNF mRNA] (PMID 21501669)
- the compound inhibits the reaction [lipopolysaccharide, Escherichia coli O111 B4 results in increased expression of TNF protein] (PMID 12860292)
- the compound inhibits the reaction [Lipopolysaccharides results in increased expression of TNF protein] (PMID 11063824)
- the compound inhibits the reaction [Manganese results in increased expression of TNF mRNA] (PMID 38857675)
- the compound inhibits the reaction [Manganese results in increased secretion of TNF protein] (PMID 38857675)
- the compound promotes the reaction [Lipopolysaccharides results in increased expression of TNF mRNA] (PMID 15256495)
- [the compound results in increased susceptibility to CpG ODN 1826] which results in increased expression of TNF protein (PMID 28811679)
- Fulvestrant inhibits the reaction [the compound inhibits the reaction [Dimethoate results in increased expression of TNF mRNA]] (PMID 23943137)
- Fulvestrant inhibits the reaction [the compound inhibits the reaction [Halothane results in increased expression of TNF mRNA]] (PMID 21501669)
- Fulvestrant inhibits the reaction [the compound results in decreased activity of TNF protein] (PMID 20962747)
- Genistein inhibits the reaction [the compound results in increased expression of TNF mRNA] (PMID 11473722)
- [Polyphenols co-treated with the compound] results in increased expression of TNNI2 mRNA (PMID 30077407)
- the compound inhibits the reaction [Lipopolysaccharides results in increased expression of TNS1 mRNA] (PMID 16977382)
- [Polyphenols co-treated with the compound] results in increased expression of TPM3 mRNA (PMID 30077407)
- [Polyphenols co-treated with the compound] results in increased expression of TRABD mRNA (PMID 30077407)
- Fulvestrant promotes the reaction [the compound results in increased expression of TRPV5 protein] (PMID 30061528)
- the compound inhibits the reaction [Dexamethasone results in increased expression of TSC22D3 protein] (PMID 23183181)
- the compound promotes the reaction [Toluene 2,4-Diisocyanate results in increased expression of TSLP protein] (PMID 30017638)
- [Polyphenols co-treated with the compound] results in decreased expression of TTC23 mRNA (PMID 30077407)
- [the compound co-treated with Progesterone] results in increased expression of TTPA mRNA (PMID 19693291)
- the compound inhibits the reaction [imidazole results in increased expression of TYR protein] (PMID 3127403)
- [the compound co-treated with Progesterone] results in increased expression of UBALD2 mRNA (PMID 18556351)
- [Polyphenols co-treated with the compound] results in decreased expression of UBE2F mRNA (PMID 30077407)
- [Polyphenols co-treated with the compound] results in increased expression of VCAN mRNA (PMID 30077407)
- [the compound co-treated with Progesterone] results in decreased expression of VEGFA mRNA (PMID 19693291)
- [the compound co-treated with Progesterone] results in increased expression of VEGFA mRNA (PMID 19693291)
- [Polyphenols co-treated with the compound] results in increased expression of WDFY1 mRNA (PMID 30077407)
- [Polyphenols co-treated with the compound] results in increased expression of WDR1 mRNA (PMID 30077407)
- [Polyphenols co-treated with the compound] results in increased expression of WFDC16 mRNA (PMID 30077407)
- [bisphenol A results in increased susceptibility to the compound] which results in increased expression of WIF1 mRNA (PMID 27312807)
- [the compound co-treated with Progesterone] results in increased expression of WWC1 mRNA (PMID 18556351)

Effects on cell and tissue processes:
- the compound affects the reaction [PTK2B protein affects alkaline phosphatase activity], in Skull, Osteoclasts (PMID 29428397)
- the compound inhibits the reaction [Ceramides results in increased apoptotic process], in Osteoblasts, Cell Line (PMID 15748701)
- the compound inhibits the reaction [mono-(2-ethylhexyl)phthalate results in increased apoptotic process], in Ovarian Follicle (PMID 24412242)
- the compound inhibits the reaction [triptolide results in increased apoptotic process], in Ovary (PMID 38735593)
- the compound results in decreased apoptotic process, in Uterus, Epithelial Cells (PMID 17901126, 8338788)
- NAIP2 affects the reaction [the compound results in decreased apoptotic process], in Uterus, Epithelial Cells (PMID 17901126)
- the compound inhibits the reaction [[Galactose co-treated with Aluminum Chloride] results in increased beta-galactosidase activity], in Brain (PMID 35537655)
- the compound affects bile acid metabolic process, in Serum (PMID 39298647)
- [the compound affects bile acid metabolic process] which affects the abundance of Bile Acids and Salts, in Serum (PMID 39298647)
- 4-(2-phenyl-5,7-bis(trifluoromethyl)pyrazolo(1,5-a)pyrimidin-3-yl)phenol affects the reaction [the compound affects the reaction [PTK2B protein affects bone mineralization]], in Skull, Osteoclasts (PMID 29428397)
- 4-(2-phenyl-5,7-bis(trifluoromethyl)pyrazolo(1,5-a)pyrimidin-3-yl)phenol inhibits the reaction [the compound results in increased bone mineralization], in Skull, Osteoclasts (PMID 29428397)
- the compound affects the reaction [PTK2B protein affects bone mineralization], in Skull, Osteoclasts (PMID 29428397)
- the compound results in increased bone mineralization, in Skull, Osteoclasts (PMID 29428397)
- [1,3-butadiene affects C21-steroid hormone metabolic process] which results in decreased abundance of the compound, in Lung (PMID 34648870)
- [4-(6-bromo-1,3-benzodioxol-5-yl)-3a,4,5,9b-3H-cyclopenta(c)quinoline co-treated with the compound] results in increased cAMP biosynthetic process, in Leydig Cells, Cell Line (PMID 31126612)
- the compound results in increased cAMP biosynthetic process, in Leydig Cells, Cell Line (PMID 31126612)
- [Fulvestrant co-treated with the compound] results in increased cAMP biosynthetic process, in Leydig Cells, Cell Line (PMID 31126612)
- [FN1 protein co-treated with the compound] results in increased cell adhesion, in Breast, Cell Line, Tumor (PMID 25096985)
- Cycloheximide affects the reaction [the compound results in increased cell cycle], in Uterus, Cells (PMID 9094091)
- the compound results in increased cell cycle, in Uterus, Cells (PMID 9094091)
- Dexamethasone inhibits the reaction [the compound results in increased cell population proliferation], in Uterus (PMID 29624291)
- the compound inhibits the reaction [mono-(2-ethylhexyl)phthalate results in decreased cell population proliferation], in Ovarian Follicle (PMID 24412242)
- the compound results in increased cell population proliferation, in Uterus, Cells (PMID 9094091)
- the compound results in increased cell population proliferation, in Uterus, Epithelial Cells (PMID 15642790)
- the compound results in increased cell population proliferation, in Uterus (PMID 29624291)
- the compound results in increased cell population proliferation, in Skull, Osteoclasts (PMID 29428397)
- [Genistein affects the susceptibility to Dexamethasone] affects the reaction [the compound results in increased cell population proliferation], in Uterus (PMID 29624291)
- [FN1 protein co-treated with the compound] results in increased cell projection organization, in Breast, Cell Line, Tumor (PMID 25096985)
- SHC1 protein affects the reaction [[FN1 protein co-treated with the compound] results in increased cell projection organization], in Breast, Cell Line, Tumor (PMID 25096985)
- afimoxifene inhibits the reaction [the compound results in increased cellular metabolic process], in Oviducts, Epithelial Cells, Cells, Cultured (PMID 26879975)
- desmethylarzoxifene inhibits the reaction [the compound results in increased cellular metabolic process], in Oviducts, Epithelial Cells, Cells, Cultured (PMID 26879975)
- the compound results in increased cellular metabolic process, in Oviducts, Epithelial Cells, Cells, Cultured (PMID 26879975)
- Raloxifene Hydrochloride inhibits the reaction [the compound results in increased cellular metabolic process], in Oviducts, Epithelial Cells, Cells, Cultured (PMID 26879975)
- the compound results in decreased cellular respiration, in Mammary Glands, Animal, Epithelial Cells, Cells, Cultured (PMID 37657410)
- the compound results in increased cellular respiration, in Mammary Glands, Animal, Epithelial Cells, Organoids (PMID 37657410)
- the compound results in increased cellular response to DNA damage stimulus, in Mammary Glands, Animal, Epithelium (PMID 31939680)
- [4-(6-bromo-1,3-benzodioxol-5-yl)-3a,4,5,9b-3H-cyclopenta(c)quinoline co-treated with the compound] results in increased cholesterol biosynthetic process, in Leydig Cells, Cell Line (PMID 31126612)
- [the compound co-treated with Fulvestrant] results in increased cholesterol biosynthetic process, in Leydig Cells, Cell Line (PMID 31126612)
- the compound results in increased cholesterol biosynthetic process, in Leydig Cells, Cell Line (PMID 31126612)
- the compound affects cholesterol metabolic process, in Serum (PMID 39298647)
- [the compound affects cholesterol metabolic process] which results in decreased abundance of Cholesterol, HDL, in Serum (PMID 39298647)
- [the compound affects cholesterol metabolic process] which results in increased abundance of Cholesterol, in Serum (PMID 39298647)
- [the compound affects cholesterol metabolic process] which results in increased abundance of Cholesterol, LDL, in Serum (PMID 39298647)
- [the compound affects cholesterol metabolic process] which results in increased abundance of Cholesterol, VLDL, in Serum (PMID 39298647)
- [the compound co-treated with Progesterone co-treated with Corn Oil] results in increased decidualization, in Uterus (PMID 32186404)
- [the compound co-treated with Progesterone] results in increased decidualization, in Endometrium, Stromal Cells, Cells, Cultured (PMID 37011868)
- Genistein inhibits the reaction [[the compound co-treated with Progesterone co-treated with Corn Oil] results in increased decidualization], in Uterus (PMID 32186404)
- the compound inhibits the reaction [[Manganese results in increased detection of oxidative stress] which results in increased abundance of Reactive Oxygen Species], in Microglia, Cell Line, Transformed (PMID 38857675)

Compound: Estradiol (MeSH D004958)
